Pathway figure: Proposed in vivo model of Pc1-c-Myc regulatory loop mechanism
Paper: c-Myc is a regulator of the PKD1 gene and PC1-induced pathogenesis. Camila Parrot, et al. Hum Mol Genet. 2019 Mar 1;28(5):751-763. PMC6381314, F6

Caption: Proposed in vivo model of Pc1-c-Myc regulatory loop mechanism. Pc1 dosage dysregulation leads to c-Myc upregulation likely via several signaling pathways including Wnt canonical cascade. In the latter pathway, activation of β-catenin expression can directly promote c-Myc expression (RNA and protein). In addition, β-catenin was also shown in vitro to stimulate Pkd1 promoter. This upregulation of c-Myc in turn can lead to a feed-forward regulation on Pkd1 gene. In ADPKD patients, the germline and/or somatic allele of PKD1 gene could respond and attempt to induce a compensatory mechanism. In the adult cystic stages however, the uncontrolled c-Myc functions and consequently downstream targets may exacerbate PKD severity.
